# NADPH oxidase organizer 1
KEGG ortholog K17934
Symbol: NOXO1, SNX28

Functional classification:
* KEGG Orthology (KO) > Brite Hierarchies > Protein families: genetic information processing > Membrane trafficking
* KEGG Orthology (KO) > Brite Hierarchies > Protein families: signaling and cellular processes > Domain-containing proteins not elsewhere classified
* Membrane trafficking > Others > NADPH oxidases (Nox) and associated proteins > Nox associated proteins
* Domain-containing proteins not elsewhere classified > Phox homology (PX) domain-containing proteins > Sorting nexins

Genes in model organisms:
* Homo sapiens (human): NOXO1
* Mus musculus (house mouse): Noxo1
* Rattus norvegicus (rat): Noxo1
* Danio rerio (zebrafish): noxo1b, noxo1a

Cross-references:
* GO: 0016176

References:
* Cheng G and Lambeth JD. NOXO1, regulation of lipid binding, localization, and activation of Nox1 by the Phox homology (PX) domain. J Biol Chem 279:4737-42 (2004) doi:10.1074/jbc.M305968200
* Yamamoto A et al. Interaction between the SH3 domains and C-terminal proline-rich region in NADPH oxidase organizer 1 (Noxo1). Biochem Biophys Res Commun 352:560-5 (2007) doi:10.1016/j.bbrc.2006.11.060
